Automatic matches of the figure's words to Homo sapiens gene names (unchecked): TNF, CCL4, KLF6, MSC, STAT3, ARG1
Automatic matches of the figure's words to Mus musculus gene names (unchecked): Tnf, Ccl4, Klf6, Msc, Stat3

Caption: Schematic diagram of MSC-EXOs to attenuate liver fibrosis in the fibrotic mice model. Liver fibrosis can be ameliorated by the infusion of MSC-EXOs, which deliver miR-148a to intrahepatic macrophages targeting KLF6 to inhibit the STAT3 signaling pathway
Paper: Mesenchymal stem cell-derived exosomes protect against liver fibrosis via delivering miR-148a to target KLF6/STAT3 pathway in macrophages. Siyuan Tian, et al. Stem Cell Res Ther. 2022;13:330. PMC9297598, F11
Pathway figure: Mesenchymal stem cell-derived exosomes protect against liver fibrosis via delivering miR-148a to target KLF6/STAT3 pathway in macrophages
